A KEGG ortholog group

## Functional classification
KEGG Orthology (KO) > Not Included in Pathway or Brite > Unclassified: metabolism > Enzymes with EC numbers
Enzymes > 2. Transferases > 2.1  Transferring one-carbon groups > 2.1.1  Methyltransferases > 2.1.1.129  this ortholog

This ortholog is inositol 4-methyltransferase.
KEGG ortholog K21549
Symbol: IMT1
EC: 2.1.1.129

## Cross-references
GO: 0030787

## References
Vernon DM and Bohnert HJ. A novel methyl transferase induced by osmotic stress in the facultative halophyte Mesembryanthemum crystallinum. EMBO J 11:2077-85 (1992) PMID:1600940
